Organism: Homo sapiens

Complexes listed under this subunit:
- [this subunit] x2 [PDB; PDB:6jbj]
- Pxa1p/Pxa2p complex: [this subunit], ABCD3, ABCD1, ABCD2 [Compleat; PMID 8876235]

Subunit: ABCD4